Source: MetaCyc pathway diagram

Processes:
1. UDP-N-acetyl-α-D-glucosamine + phosphoenolpyruvate => UDP-N-acetyl-α-D-glucosamine-enolpyruvate + phosphate
   catalysed by: MurZ (inhibited by fosfomycin); MurA; MurA (inhibited by fosfomycin); MurA (inhibited by bromoacetate, UDP-N-acetyl-α-D-muramate, fosfomycin, UDP-N-acetyl-α-D-glucosamine 3'-phosphate)
2. H+ + UDP-N-acetyl-α-D-glucosamine-enolpyruvate + NADPH => UDP-N-acetyl-α-D-muramate + NADP+
   catalysed by: MurB
3. ala + UDP-N-acetyl-α-D-muramate + ATP => UDP-N-acetyl-α-D-muramoyl-L-alanine + phosphate + ADP + H+
   catalysed by: MurC; MurC (needs or is activated by Mg2+, Mn2+) (inhibited by 3-chloro-L-alanine, 3-nitrilo-L-alanine, β-fluoro-L-alanine)
4. glu <=> D-glt
   catalysed by: MurI (needs or is activated by UDP-N-acetyl-α-D-muramoyl-L-alanine); MurI (inhibited by 3-chloro-D-alanine); MurI
5. ATP + D-glt + UDP-N-acetyl-α-D-muramoyl-L-alanine => UDP-N-acetyl-α-D-muramoyl-L-alanyl-D-glutamate + ADP + H+ + phosphate
   catalysed by: MurD; MurD (needs or is activated by Mg2+, K+) (inhibited by UDP-N-acetyl-α-D-muramoyl-L-alanyl-D-glutamate, phosphate, DDP-N-acetylmuramoyl-L-alanyl-D-glutamate); MurD (needs or is activated by Co2+, Mn2+, Mg2+)
6. UDP-N-acetyl-α-D-muramoyl-L-alanyl-D-glutamate + ATP + lys => phosphate + ADP + H+ + UDP-N-acetyl-α-D-muramoyl-L-alanyl-γ-D-glutamyl-L-lysine
   catalysed by: MurE
7. 2 D-ala + ATP => D-alanyl-D-alanine + phosphate + H+ + ADP
   catalysed by: DdlB (inhibited by an aminoalkylphosphinate, D-alanyl-D-alanine, D-cycloserine); Ddl (inhibited by D-cycloserine); Ddl (needs or is activated by K+) (inhibited by D-cycloserine); DdlA (inhibited by an aminoalkylphosphinate, D-cycloserine, D-alanyl-D-alanine)
8. D-alanyl-D-alanine + UDP-N-acetyl-α-D-muramoyl-L-alanyl-γ-D-glutamyl-L-lysine + ATP => UDP-N-acetyl-α-D-muramoyl-L-alanyl-γ-D-glutamyl-L-lysyl-D-alanyl-D-alanine + H+ + ADP + phosphate
   catalysed by: MurF

Pathway name: UDP-N-acetylmuramoyl-pentapeptide biosynthesis II (lysine-containing)

Identifier: PWY-6386
